Pathway figure: Hypothetical model for the PDF-dependent cell death/tauopathy pathway activated by reductions in DBT or CLK activity
Paper: Circadian Rhythm Neuropeptides in Drosophila: Signals for Normal Circadian Function and Circadian Neurodegenerative Disease. Qiankun He, et al. Int J Mol Sci. 2017 Apr;18(4):886. PMC5412466, Figure 3
Text mining of the figure suggests these Drosophila melanogaster genes: spag, per, Clk, Dronc, Pdf, tau

Caption: Hypothetical model for the PDF-dependent cell death/tauopathy pathway activated by reductions in DBT or CLK activity. Red proteins are in the inactive state and green proteins are in the active state. (A) In wild-type genotypes, SPAG associates with DBT to maintain it in the dephosphorylated state. DBT maintains the caspase DRONC in the inactive state and allows normal CLK activity via phosphorylation and degradation of PER; (B) With knock-down of SPAG, DBT autophosphorylates its C terminus and is degraded in response to light. This allows cleavage of DRONC to activate it and inactivation of CLK via accumulation of high levels of PER. A dominant negative DBT or inactive CLK mutation may likewise activate DRONC directly and/or via a PDF-dependent pathway. As a consequence, tau is cleaved, DRONC is activated, PPL1 neurons die, age-related locomotor declines are expedited and flies die sooner. Arrows represent positive action, and T-bars represent negative action. X indicates degradation. PDF, pigment dispersing factor; DBT, doubletime; CLK, clock; SPAG, spaghetti; PER, period; PPL1, posterior protocerebral lateral 1.
